Disease: Agenesis of the corpus callosum with peripheral neuropathy
KEGG disease H00816
Category: Nervous system disease

Agenesis of the corpus callosum with peripheral neuropathy (ACCPN) is a severe neurodegenerative disorder that is transmitted as an autosomal recessive trait. It is associated with mental retardation, progressive peripheral neuropathy caused by axonal degeneration, and complete or partial agenesis of the corpus callosum. ACCPN is found in French Canadian population and could be resulted from a single founder mutation.

Genes:
SLC12A6 (solute carrier family 12 member 6)

Classification:
Human diseases in ICD-11 classification > 20 Developmental anomalies > Multiple developmental anomalies or syndromes > LD20  Syndromes with central nervous system anomalies as a major feature

Cross-references:
ICD-11: LD20.Y
MeSH: C536446
OMIM: 218000

References:
Howard HC et al. The K-Cl cotransporter KCC3 is mutant in a severe peripheral neuropathy associated with agenesis of the corpus callosum. Nat Genet 32:384-92 (2002) doi:10.1038/ng1002
Casaubon LK et al. The gene responsible for a severe form of peripheral neuropathy and agenesis of the corpus callosum maps to chromosome 15q. Am J Hum Genet 58:28-34 (1996) PMID:8554065
